Main signaling pathway activation in (a) treated naïve PC-3, and (b) Bortezomib-resistant PC-3 RB40 Cells
The Transcription Axes ERK-Elk1, JNK-cJun, and JAK-STAT Promote Autophagy Activation and Proteasome Inhibitor Resistance in Prostate Cancer Cells. Georgios Kalampounias, et al. Curr Issues Mol Biol. 2025 May;47(5). PMC12110616, F13

Main signaling pathway activation in (a) treated naïve PC-3, and (b) Bortezomib-resistant PC-3 RB40 Cells. The green color is used whenever the activation levels (phosphorylation/accumulation) remain similar compared to the baseline conditions (untreated naïve PC-3 cells). The red color is used to annotate downregulation: light red is used for mild changes and dark red for pronounced decreases. The blue color is used to annotate upregulation: light blue is used for mild changes and dark blue for pronounced increases. The diagrams are based on the western blot data gathered from the assays. By using arrows, all known (major) phosphorylation routes are indicated. The localization of each protein is also annotated, as well as events of dimerization, transport inside the nucleus, and DNA binding (for transcription factors and cell cycle regulators)

Automatic matches of the figure's words to Homo sapiens gene names (unchecked): STAT3, KRT6A, PCSK1, BTG2, ACTR1B, CBX8, ABRA, SOAT1, STAT1, STAT2, STAT4, STAT6, STAT5A, STAT5B, AKT1, AKT2, AKT3, BEX3
